MNXR193957: reaction in the MetaNetX namespace

Reaction: GDP + alpha-D-Rha4NFo-(1->3)-alpha-D-Man-(1->3)-alpha-D-Man-(1->3)-beta-D-QuiNAc-PP-Und + H(+) = GDP-N-formyl-alpha-D-perosamine + alpha-D-Man-(1->3)-alpha-D-Man-(1->3)-beta-D-QuiNAc-PP-Und
Mass and charge balanced.
EC numbers: 2.4.1

The same reaction in each source database:
- MetaCyc RXN2B4Q-45: GDP-N-formyl-alpha-D-perosamine + alpha-D-Man-(1->3)-alpha-D-Man-(1->3)-beta-D-QuiNAc-PP-Und => alpha-D-Rha4NFo-(1->3)-alpha-D-Man-(1->3)-alpha-D-Man-(1->3)-beta-D-QuiNAc-PP-Und + GDP + H+
